Automatic matches of the figure's words to Homo sapiens gene names (unchecked): IL2, PDCD1, CD274, FOXP3, CD4, MAPK14, MAPK11, MAPK13, MAPK12, NFKB1, NFKB2, REL, RELA, RELB, IL18, IL12A, IL12B

Caption: NK cells interact with the PD-1/PD-L1 immune checkpoint axis. NK cells can increase the expression of PD-L1 on tumor cells through release of cytokines such as IFN-γ, promoting PD-1/PD-L1 driven stimulation of Treg production which in turn can inhibit NK cell function. 1) NK cells have also been shown to express both PD-L1 and PD-1 themselves. PD-L1 expression can be induced in NK cells by direct interaction with tumor cells via the p38/NF-κB pathway and by stimulation with cytokines IL-12 and IL-18 (). 2) PD-1 expression in NK cells has been shown to be upregulated in a variety of cancers (, , ) and to be inducible in response to IL-2 stimulation () and glucocorticoid signaling (). 3) Treatment with PD-1/PD-L1 blockade therapy can help prevent Treg inhibition of NK cells and counteract PD-1/PD-L1 driven NK cell dysfunction. 4) PD-L1 expression on tumors correlates with response to PD-1/PD-L1 checkpoint blockade therapies, thus induction of PD-L1 by NK cells should improve outcomes of this treatment.
Paper: Natural Killer Cells: The Linchpin for Successful Cancer Immunotherapy. Kari A. Shaver, et al. Front Immunol. 2021;12:679117. PMC8115550, F2
Pathway figure: NK cells interact with the PD-1/PD-L1 immune checkpoint axis
